Text mining of the figure suggests these Homo sapiens genes: ZFP36L2, MKS1, SLC31A1, MAP3K1, ACSL4, EBF2, ARF4, KLK15, ACSL5, MECR

Caption: Co-expression network of the ET biosynthesis and signaling pathways. In panel A, the genes in the blue boxes in the network correspond to the blue-colored components of the ET biosynthesis pathway indicated in Figure 2. In panel B, The genes in colored boxes correspond to genes in similarly colored boxes of the ET signal transduction pathway shown in Figure 2. The genes in the white boxes in both panels indicate co-expressed genes having at least one edge to the pathway genes.
Paper: Prospecting for Genes involved in transcriptional regulation of plant defenses, a bioinformatics approach. Marcel C van Verk, et al. BMC Plant Biol. 2011;11:88-88. PMC3125348, F6
Pathway figure: Co-expression network of the ET biosynthesis and signaling pathways
